Reaction: H2O + 2,6-Dichloroindophenol + Indole-3-acetaldehyde <-> 2,6-Dichloroindophenol + Indole-3-acetate (SABIO-RK)

Arabidopsis thaliana: aldehyde oxidase (EC 1.2.3.1), AAO1 (Q7G193). Source: Functional Expression of Two Arabidopsis Aldehyde Oxidases in the Yeast Pichia pastoris (PMID 10739959).
  H2O + 2,6-Dichloroindophenol + Indole-3-acetaldehyde => 2,6-Dichloroindophenol + Indole-3-acetate; recombinant; pH 7.4, 60 °C; Vmax 1.217e-07 mol s^-1 g^-1, Km(Indole-3-acetaldehyde) 3.9e-05 M